SynGO synapse annotation of Rpl24
Organism: Mus musculus
Type: Gene Ontology causal activity model
Rationale: 14/5/2018 Pim rule: NAS_CPLX_2 rationale: Polyribosomes are present in dendritic spines (PMID:12165474, electron microscopy). The ribosome is the central holoenzyme in the process of "translation (GO:0006412)". RL24 is a generally accepted constituent of the ribosome that together with other ribosomal subunits contributes to the intrinsic activity of the ribosomal complex.. No functions of RL24 are known independent from the ribosomal complex. Inference to term "translation (GO:0006412)" occurs_in "postsynapse (GO:0098794:)" is trivial. C_ref CC: PMID:12165474 (dendritic spine head) P_inf CC: SynGO ID #624 P_inf CC additional: - Bayes et al.(2012), PMID:23071613, TableS1, prep:psd - Distler et al.(2014), PMID:25211037, Table S1, prep:synapse Complex membership: RL24 protein is a fixed member of the 60S ribosomal subunit complex. - Shown in crystal structure (PMID:28138070, see Fig.1, name: el24) - GO annotations to "structural constituent of ribosome (GO:0003735)" (ISO and IEA). Experimental description: Briefly adult mouse brains (2-16 months, 20 animals, 10 g wet weight) were homogenized ... p. 915
Gene products: Rpl24

Annotated activities:
1. activity of Rpl24 [PMID 16452087]
   part of: translation at postsynapse [PMID 16452087]